DUOX2 (Homo sapiens): relations recorded in PathBank
The pairs below are inferred automatically from reactions and complexes. Any citations are for those, not for the pair itself.

DUOX2 catalyses a step that follows the step catalysed by AOC1; AOX1; IL4I1; MAOA; PNPO; SLC5A5.